L-aspartate oxidase (nadB, PA0761); also called LASPO, Quinolinate synthase B

Organism: Pseudomonas aeruginosa PAO1
Location: Cytoplasm
General function: Involved in electron carrier activity
Specific function: Catalyzes the oxidation of L-aspartate to iminoaspartate

Pathways
Alanine, aspartate and glutamate metabolism (pae00250); Metabolic pathways (pae01100); Nicotinate and nicotinamide metabolism (pae00760)

Metabolites
Ammonia; Fumaric acid; Hydrogen ion; Hydrogen peroxide; Iminoaspartic acid; L-Aspartic acid; Menaquinol 8; Oxalacetic acid; Oxygen; Succinic acid; Ubiquinol-8; Ubiquinone-8; Water

Gene Ontology
Component: cell part; cytoplasm; intracellular part
Function: aspartate oxidase activity; catalytic activity; electron carrier activity; L-aspartate oxidase activity; oxidoreductase activity; oxidoreductase activity, acting on the CH-NH2 group of donors; oxidoreductase activity, acting on the CH-NH2 group of donors, oxygen as acceptor
Process: cellular metabolic process; coenzyme biosynthetic process; coenzyme metabolic process; cofactor metabolic process; metabolic process; NAD biosynthetic process; nicotinamide nucleotide biosynthetic process; oxidation reduction; pyridine nucleotide biosynthetic process